Sesquiterpene biosynthesis in Penicillium roqueforti (strain FM164)

Class: Sesquiterpene biosynthesis

Member: Cytochrome P450 monooxygenase ORF11, gene ORF11, UniProt W6Q4S4, EC 1.-.-.-
  Cofactors: heme
  Location: Membrane; Single-pass membrane protein
  Function: Cytochrome P450 monooxygenase; part of the gene cluster that mediates the biosynthesis of PR-toxin, a bicyclic sesquiterpene belonging to the eremophilane class and acting as a mycotoxin (PubMed:24239699, PubMed:27921136). The first step of the pathway is catalyzed by the aristolochene synthase which performs the cyclization of trans,trans-farnesyl diphosphate (FPP) to the bicyclic sesquiterpene aristolochene (PubMed:15186158, PubMed:24239699, PubMed:8440737). Following the formation of aristolochene, the non-oxygenated aristolochene is converted to the trioxygenated intermediate eremofortin B, via 7-epi-neopetasone (PubMed:24239699, PubMed:26274339). This conversion appears to involve three enzymes, a hydroxysterol oxidase-like enzyme, the quinone-oxidase prx3 that forms the quinone-type-structure in the bicyclic nucleus of aristolochene with the C8-oxo group and the C-3 hydroxyl group, and the P450 monooxygenase ORF6 that introduces the epoxide at the double bond between carbons 1 and 2 (PubMed:24239699, PubMed:27921136). No monoxy or dioxy-intermediates have been reported to be released to the broth, so these three early oxidative reactions may be coupled together (PubMed:24239699). Eremofortin B is further oxidized by another P450 monooxygenase, that introduces a second epoxide between carbons 7 and 11 prior to acetylation to eremofortin A by the acetyltransferase ORF8 (PubMed:16345540, PubMed:24239699, PubMed:27921136). The second epoxidation may be performed by a second P450 monooxygenase (PubMed:24239699). After the acetylation step, eremofortin A is converted to eremofortin C and then to PR-toxin (PubMed:24239699). First the conversion of eremofortin A to eremofortin C proceeds by oxidation of the side chain of the molecule at C-12 and is catalyzed by the short-chain oxidoreductase prx1 (PubMed:16345540, PubMed:24239699). The cytochrome P450 monooxygenase ORF6 is probably also involved in this step (PubMed:27921136). The primary alcohol formed at C-12 is finally oxidized by the short-chain alcohol dehydrogenase prx4 that forms PR-toxin (PubMed:16345540, PubMed:24239699).
  Evidence for the pathway: curator inference (PMID:24239699, PMID:27921136)
Member: Cytochrome P450 monooxygenase ORF5, gene ORF5, UniProt W6Q3Z9, EC 1.-.-.-
  Cofactors: heme
  Location: Membrane; Single-pass membrane protein
  Function: Cytochrome P450 monooxygenase; part of the gene cluster that mediates the biosynthesis of PR-toxin, a bicyclic sesquiterpene belonging to the eremophilane class and acting as a mycotoxin (PubMed:24239699, PubMed:27921136). The first step of the pathway is catalyzed by the aristolochene synthase which performs the cyclization of trans,trans-farnesyl diphosphate (FPP) to the bicyclic sesquiterpene aristolochene (PubMed:15186158, PubMed:24239699, PubMed:8440737). Following the formation of aristolochene, the non-oxygenated aristolochene is converted to the trioxygenated intermediate eremofortin B, via 7-epi-neopetasone (PubMed:24239699, PubMed:26274339). This conversion appears to involve three enzymes, a hydroxysterol oxidase-like enzyme, the quinone-oxidase prx3 that forms the quinone-type-structure in the bicyclic nucleus of aristolochene with the C8-oxo group and the C-3 hydroxyl group, and the P450 monooxygenase ORF6 that introduces the epoxide at the double bond between carbons 1 and 2 (PubMed:24239699, PubMed:27921136). No monoxy or dioxy-intermediates have been reported to be released to the broth, so these three early oxidative reactions may be coupled together (PubMed:24239699). Eremofortin B is further oxidized by another P450 monooxygenase, that introduces a second epoxide between carbons 7 and 11 prior to acetylation to eremofortin A by the acetyltransferase ORF8 (PubMed:16345540, PubMed:24239699, PubMed:27921136). The second epoxidation may be performed by a second P450 monooxygenase (PubMed:24239699). After the acetylation step, eremofortin A is converted to eremofortin C and then to PR-toxin (PubMed:24239699). First the conversion of eremofortin A to eremofortin C proceeds by oxidation of the side chain of the molecule at C-12 and is catalyzed by the short-chain oxidoreductase prx1 (PubMed:16345540, PubMed:24239699). The cytochrome P450 monooxygenase ORF6 is probably also involved in this step (PubMed:27921136). The primary alcohol formed at C-12 is finally oxidized by the short-chain alcohol dehydrogenase prx4 that forms PR-toxin (PubMed:16345540, PubMed:24239699).
  Evidence for the pathway: experimental (PMID:27921136, PMID:24239699)
Member: Cytochrome P450 monooxygenase ORF6, gene ORF6, UniProt W6QB15, EC 1.-.-.-
  Cofactors: heme
  Location: Membrane; Single-pass membrane protein
  Function: Cytochrome P450 monooxygenase; part of the gene cluster that mediates the biosynthesis of PR-toxin, a bicyclic sesquiterpene belonging to the eremophilane class and acting as a mycotoxin (PubMed:24239699, PubMed:27921136). The first step of the pathway is catalyzed by the aristolochene synthase which performs the cyclization of trans,trans-farnesyl diphosphate (FPP) to the bicyclic sesquiterpene aristolochene (PubMed:15186158, PubMed:24239699, PubMed:8440737). Following the formation of aristolochene, the non-oxygenated aristolochene is converted to the trioxygenated intermediate eremofortin B, via 7-epi-neopetasone (PubMed:24239699, PubMed:26274339). This conversion appears to involve three enzymes, a hydroxysterol oxidase-like enzyme, the quinone-oxidase prx3 that forms the quinone-type-structure in the bicyclic nucleus of aristolochene with the C8-oxo group and the C-3 hydroxyl group, and the P450 monooxygenase ORF6 that introduces the epoxide at the double bond between carbons 1 and 2 (PubMed:24239699, PubMed:27921136). No monoxy or dioxy-intermediates have been reported to be released to the broth, so these three early oxidative reactions may be coupled together (PubMed:24239699). Eremofortin B is further oxidized by another P450 monooxygenase, that introduces a second epoxide between carbons 7 and 11 prior to acetylation to eremofortin A by the acetyltransferase ORF8 (PubMed:16345540, PubMed:24239699, PubMed:27921136). The second epoxidation may be performed by a second P450 monooxygenase (PubMed:24239699). After the acetylation step, eremofortin A is converted to eremofortin C and then to PR-toxin (PubMed:24239699). First the conversion of eremofortin A to eremofortin C proceeds by oxidation of the side chain of the molecule at C-12 and is catalyzed by the short-chain oxidoreductase prx1 (PubMed:16345540, PubMed:24239699). The cytochrome P450 monooxygenase ORF6 is probably also involved in this step (PubMed:27921136). The primary alcohol formed at C-12 is finally oxidized by the short-chain alcohol dehydrogenase prx4 that forms PR-toxin (PubMed:16345540, PubMed:24239699).
  Evidence for the pathway: experimental (PMID:27921136, PMID:24239699)
Member: PR-toxin biosynthesis cluster protein 7, gene ORF7, UniProt W6Q4S2
  Location: Membrane; Single-pass membrane protein
  Function: Part of the gene cluster that mediates the biosynthesis of PR-toxin, a bicyclic sesquiterpene belonging to the eremophilane class and acting as a mycotoxin (PubMed:24239699, PubMed:27921136). The first step of the pathway is catalyzed by the aristolochene synthase which performs the cyclization of trans,trans-farnesyl diphosphate (FPP) to the bicyclic sesquiterpene aristolochene (PubMed:15186158, PubMed:24239699, PubMed:8440737). Following the formation of aristolochene, the non-oxygenated aristolochene is converted to the trioxygenated intermediate eremofortin B, via 7-epi-neopetasone (PubMed:24239699, PubMed:26274339). This conversion appears to involve three enzymes, a hydroxysterol oxidase-like enzyme, the quinone-oxidase prx3 that forms the quinone-type-structure in the bicyclic nucleus of aristolochene with the C8-oxo group and the C-3 hydroxyl group, and the P450 monooxygenase ORF6 that introduces the epoxide at the double bond between carbons 1 and 2 (PubMed:24239699, PubMed:27921136). No monoxy or dioxy-intermediates have been reported to be released to the broth, so these three early oxidative reactions may be coupled together (PubMed:24239699). Eremofortin B is further oxidized by another P450 monooxygenase, that introduces a second epoxide between carbons 7 and 11 prior to acetylation to eremofortin A by the acetyltransferase ORF8 (PubMed:16345540, PubMed:24239699, PubMed:27921136). The second epoxidation may be performed by a second P450 monooxygenase (PubMed:24239699). After the acetylation step, eremofortin A is converted to eremofortin C and then to PR-toxin (PubMed:24239699). First the conversion of eremofortin A to eremofortin C proceeds by oxidation of the side chain of the molecule at C-12 and is catalyzed by the short-chain oxidoreductase prx1 (PubMed:16345540, PubMed:24239699). The cytochrome P450 monooxygenase ORF6 is probably also involved in this step (PubMed:27921136). The primary alcohol formed at C-12 is finally oxidized by the short-chain alcohol dehydrogenase prx4 that forms PR-toxin (PubMed:16345540, PubMed:24239699).
  Evidence for the pathway: curator inference (PMID:24239699, PMID:27921136)
Member: Eremophilane O-acetyltransferase ORF8, gene ORF8, UniProt W6QP10, EC 2.3.1.-
  Function: O-acetyltransferase; part of the gene cluster that mediates the biosynthesis of PR-toxin, a bicyclic sesquiterpene belonging to the eremophilane class and acting as a mycotoxin (PubMed:24239699, PubMed:27921136). The first step of the pathway is catalyzed by the aristolochene synthase which performs the cyclization of trans,trans-farnesyl diphosphate (FPP) to the bicyclic sesquiterpene aristolochene (PubMed:15186158, PubMed:24239699, PubMed:8440737). Following the formation of aristolochene, the non-oxygenated aristolochene is converted to the trioxygenated intermediate eremofortin B, via 7-epi-neopetasone (PubMed:24239699, PubMed:26274339). This conversion appears to involve three enzymes, a hydroxysterol oxidase-like enzyme, the quinone-oxidase prx3 that forms the quinone-type-structure in the bicyclic nucleus of aristolochene with the C8-oxo group and the C-3 hydroxyl group, and the P450 monooxygenase ORF6 that introduces the epoxide at the double bond between carbons 1 and 2 (PubMed:24239699, PubMed:27921136). No monoxy or dioxy-intermediates have been reported to be released to the broth, so these three early oxidative reactions may be coupled together (PubMed:24239699). Eremofortin B is further oxidized by another P450 monooxygenase, that introduces a second epoxide between carbons 7 and 11 prior to acetylation to eremofortin A by the acetyltransferase ORF8 (PubMed:16345540, PubMed:24239699, PubMed:27921136). The second epoxidation may be performed by a second P450 monooxygenase (PubMed:24239699). After the acetylation step, eremofortin A is converted to eremofortin C and then to PR-toxin (PubMed:24239699). First the conversion of eremofortin A to eremofortin C proceeds by oxidation of the side chain of the molecule at C-12 and is catalyzed by the short-chain oxidoreductase prx1 (PubMed:16345540, PubMed:24239699). The cytochrome P450 monooxygenase ORF6 is probably also involved in this step (PubMed:27921136). The primary alcohol formed at C-12 is finally oxidized by the short-chain alcohol dehydrogenase prx4 that forms PR-toxin (PubMed:16345540, PubMed:24239699).
  Evidence for the pathway: experimental (PMID:27921136, PMID:24239699)
Member: Cytochrome P450 monooxygenase ORF9, gene ORF9, UniProt W6Q403, EC 1.-.-.-
  Cofactors: heme
  Location: Membrane; Multi-pass membrane protein
  Function: Cytochrome P450 monooxygenase; part of the gene cluster that mediates the biosynthesis of PR-toxin, a bicyclic sesquiterpene belonging to the eremophilane class and acting as a mycotoxin (PubMed:24239699, PubMed:27921136). The first step of the pathway is catalyzed by the aristolochene synthase which performs the cyclization of trans,trans-farnesyl diphosphate (FPP) to the bicyclic sesquiterpene aristolochene (PubMed:15186158, PubMed:24239699, PubMed:8440737). Following the formation of aristolochene, the non-oxygenated aristolochene is converted to the trioxygenated intermediate eremofortin B, via 7-epi-neopetasone (PubMed:24239699, PubMed:26274339). This conversion appears to involve three enzymes, a hydroxysterol oxidase-like enzyme, the quinone-oxidase prx3 that forms the quinone-type-structure in the bicyclic nucleus of aristolochene with the C8-oxo group and the C-3 hydroxyl group, and the P450 monooxygenase ORF6 that introduces the epoxide at the double bond between carbons 1 and 2 (PubMed:24239699, PubMed:27921136). No monoxy or dioxy-intermediates have been reported to be released to the broth, so these three early oxidative reactions may be coupled together (PubMed:24239699). Eremofortin B is further oxidized by another P450 monooxygenase, that introduces a second epoxide between carbons 7 and 11 prior to acetylation to eremofortin A by the acetyltransferase ORF8 (PubMed:16345540, PubMed:24239699, PubMed:27921136). The second epoxidation may be performed by a second P450 monooxygenase (PubMed:24239699). After the acetylation step, eremofortin A is converted to eremofortin C and then to PR-toxin (PubMed:24239699). First the conversion of eremofortin A to eremofortin C proceeds by oxidation of the side chain of the molecule at C-12 and is catalyzed by the short-chain oxidoreductase prx1 (PubMed:16345540, PubMed:24239699). The cytochrome P450 monooxygenase ORF6 is probably also involved in this step (PubMed:27921136). The primary alcohol formed at C-12 is finally oxidized by the short-chain alcohol dehydrogenase prx4 that forms PR-toxin (PubMed:16345540, PubMed:24239699).
  Evidence for the pathway: curator inference (PMID:24239699, PMID:27921136)
Member: Short-chain dehydrogenase/reductase prx1, gene prx1, UniProt W6QB10, EC 1.1.99.-
  Function: Short-chain dehydrogenase/reductase; part of the gene cluster that mediates the biosynthesis of PR-toxin, a bicyclic sesquiterpene belonging to the eremophilane class and acting as a mycotoxin (PubMed:24239699, PubMed:27921136). The first step of the pathway is catalyzed by the aristolochene synthase which performs the cyclization of trans,trans-farnesyl diphosphate (FPP) to the bicyclic sesquiterpene aristolochene (PubMed:15186158, PubMed:24239699, PubMed:8440737). Following the formation of aristolochene, the non-oxygenated aristolochene is converted to the trioxygenated intermediate eremofortin B, via 7-epi-neopetasone (PubMed:24239699, PubMed:26274339). This conversion appears to involve three enzymes, a hydroxysterol oxidase-like enzyme, the quinone-oxidase prx3 that forms the quinone-type-structure in the bicyclic nucleus of aristolochene with the C8-oxo group and the C-3 hydroxyl group, and the P450 monooxygenase ORF6 that introduces the epoxide at the double bond between carbons 1 and 2 (PubMed:24239699, PubMed:27921136). No monoxy or dioxy-intermediates have been reported to be released to the broth, so these three early oxidative reactions may be coupled together (PubMed:24239699). Eremofortin B is further oxidized by another P450 monooxygenase, that introduces a second epoxide between carbons 7 and 11 prior to acetylation to eremofortin A by the acetyltransferase ORF8 (PubMed:16345540, PubMed:24239699, PubMed:27921136). The second epoxidation may be performed by a second P450 monooxygenase (PubMed:24239699). After the acetylation step, eremofortin A is converted to eremofortin C and then to PR-toxin (PubMed:24239699). First the conversion of eremofortin A to eremofortin C proceeds by oxidation of the side chain of the molecule at C-12 and is catalyzed by the short-chain oxidoreductase prx1 (PubMed:16345540, PubMed:24239699). The cytochrome P450 monooxygenase ORF6 is probably also involved in this step (PubMed:27921136). The primary alcohol formed at C-12 is finally oxidized by the short-chain alcohol dehydrogenase prx4 that forms PR-toxin (PubMed:16345540, PubMed:24239699).
  Evidence for the pathway: experimental (PMID:24239699, PMID:27921136)
Member: FAD-dependent monooxygenase prx3, gene prx3, UniProt W6Q5R7, EC 1.-.-.-
  Function: FAD-dependent monooxygenase; part of the gene cluster that mediates the biosynthesis of PR-toxin, a bicyclic sesquiterpene belonging to the eremophilane class and acting as a mycotoxin (PubMed:24239699, PubMed:27921136). The first step of the pathway is catalyzed by the aristolochene synthase which performs the cyclization of trans,trans-farnesyl diphosphate (FPP) to the bicyclic sesquiterpene aristolochene (PubMed:15186158, PubMed:24239699, PubMed:8440737). Following the formation of aristolochene, the non-oxygenated aristolochene is converted to the trioxygenated intermediate eremofortin B, via 7-epi-neopetasone (PubMed:24239699, PubMed:26274339). This conversion appears to involve three enzymes, a hydroxysterol oxidase-like enzyme, the quinone-oxidase prx3 that forms the quinone-type-structure in the bicyclic nucleus of aristolochene with the C8-oxo group and the C-3 hydroxyl group, and the P450 monooxygenase ORF6 that introduces the epoxide at the double bond between carbons 1 and 2 (PubMed:24239699, PubMed:27921136). No monoxy or dioxy-intermediates have been reported to be released to the broth, so these three early oxidative reactions may be coupled together (PubMed:24239699). Eremofortin B is further oxidized by another P450 monooxygenase, that introduces a second epoxide between carbons 7 and 11 prior to acetylation to eremofortin A by the acetyltransferase ORF8 (PubMed:16345540, PubMed:24239699, PubMed:27921136). The second epoxidation may be performed by a second P450 monooxygenase (PubMed:24239699). After the acetylation step, eremofortin A is converted to eremofortin C and then to PR-toxin (PubMed:24239699). First the conversion of eremofortin A to eremofortin C proceeds by oxidation of the side chain of the molecule at C-12 and is catalyzed by the short-chain oxidoreductase prx1 (PubMed:16345540, PubMed:24239699). The cytochrome P450 monooxygenase ORF6 is probably also involved in this step (PubMed:27921136). The primary alcohol formed at C-12 is finally oxidized by the short-chain alcohol dehydrogenase prx4 that forms PR-toxin (PubMed:16345540, PubMed:24239699).
  Evidence for the pathway: experimental (PMID:24239699, PMID:27921136)
Member: Short-chain dehydrogenase/reductase prx4, gene prx4, UniProt W6QP06, EC 1.1.99.-
  Location: Membrane; Single-pass membrane protein
  Function: Short-chain dehydrogenase/reductase; part of the gene cluster that mediates the biosynthesis of PR-toxin, a bicyclic sesquiterpene belonging to the eremophilane class and acting as a mycotoxin (PubMed:24239699, PubMed:27921136). The first step of the pathway is catalyzed by the aristolochene synthase which performs the cyclization of trans,trans-farnesyl diphosphate (FPP) to the bicyclic sesquiterpene aristolochene (PubMed:15186158, PubMed:24239699, PubMed:8440737). Following the formation of aristolochene, the non-oxygenated aristolochene is converted to the trioxygenated intermediate eremofortin B, via 7-epi-neopetasone (PubMed:24239699, PubMed:26274339). This conversion appears to involve three enzymes, a hydroxysterol oxidase-like enzyme, the quinone-oxidase prx3 that forms the quinone-type-structure in the bicyclic nucleus of aristolochene with the C8-oxo group and the C-3 hydroxyl group, and the P450 monooxygenase ORF6 that introduces the epoxide at the double bond between carbons 1 and 2 (PubMed:24239699, PubMed:27921136). No monoxy or dioxy-intermediates have been reported to be released to the broth, so these three early oxidative reactions may be coupled together (PubMed:24239699). Eremofortin B is further oxidized by another P450 monooxygenase, that introduces a second epoxide between carbons 7 and 11 prior to acetylation to eremofortin A by the acetyltransferase ORF8 (PubMed:16345540, PubMed:24239699, PubMed:27921136). The second epoxidation may be performed by a second P450 monooxygenase (PubMed:24239699). After the acetylation step, eremofortin A is converted to eremofortin C and then to PR-toxin (PubMed:24239699). First the conversion of eremofortin A to eremofortin C proceeds by oxidation of the side chain of the molecule at C-12 and is catalyzed by the short-chain oxidoreductase prx1 (PubMed:16345540, PubMed:24239699). The cytochrome P450 monooxygenase ORF6 is probably also involved in this step (PubMed:27921136). The primary alcohol formed at C-12 is finally oxidized by the short-chain alcohol dehydrogenase prx4 that forms PR-toxin (PubMed:16345540, PubMed:24239699).
  Evidence for the pathway: experimental (PMID:24239699, PMID:27921136)
